mmu-miR-5046
Mus musculus, miRTarBase

Content: experimentally tested microRNA to target interactions; genes are those of the organism named

Weak evidence from HITS-CLIP, PMID 19536157 (1):
Unc5b

Weak evidence from HITS-CLIP, PMID 21258322 (6):
- Ptp4a3 (protein tyrosine phosphatase 4a3)
- Zbtb2 (zinc finger and BTB domain containing 2)
- Cyp2j5 (cytochrome P450, family 2, subfamily j, polypeptide 5)
- Ankrd34b (ankyrin repeat domain 34B)
- Dlx1 (distal-less homeobox 1)
- Polr3b (polymerase (RNA) III (DNA directed) polypeptide B)

Weak evidence from HITS-CLIP, PMID 25083871 (1):
Phf14
